Pathway figure: Summary model of Tri-DAP activity and pathway utilization in HCMV-infected cells
Paper: Role of nucleotide-binding oligomerization domain 1 (NOD1) and its variants in human cytomegalovirus control in vitro and in vivo. Yi-Hsin Fan, et al. Proc Natl Acad Sci U S A. 2016 Nov 29;113(48):E7818-E7827. PMC5137695, SF5
Candidate Homo sapiens genes, from OCR of the figure and alias matching: RIPK2, NFKB1, NOD1, TBK1, IKBKG, IRF3, CHUK, IKBKE, IKBKB

Caption: Summary model of Tri-DAP activity and pathway utilization in HCMV-infected cells. (A) A model depicting the signaling events observed with Tri-DAP alone in control HFFs showing IKKα-mediated phosphorylation and nuclear translocation of NF-κB p65. (B) The cumulative effect of Tri-DAP stimulation and HCMV on NF-κB and IRF3 in control and IKKβ KD cells. (C) In IKKα KD cells, nuclear translocation of IKKα and NF-κB p65 is mostly inhibited, and there is only minimal infection-driven translocation of IRF3.
